Organism: Homo sapiens
Source: Matrisome, subclass

Members (101):
- ACAN, ASPN, B0QYT2, B4DG04, B7Z3M0, BCAN, BGN, C9JKG1, CHAD, CHADL, D6RAK7, D6RAM7, D6RB21, D6RBS1, D6RBX9, D6RC59, D6RFI7, D6RG04, D6RGZ6, DCN, E7EMP8, E7ENM6, E7ENT7, E7ENY3, E7EQ24, E7ESN1, E7EVH4, E9PF17, E9PLR3, EPYC, ESM1, F8VNV6, F8VNW0, F8VSI3, F8VSI4, F8VU58, F8VUF6, F8VWU0, F8VX58, F8VXZ8, FMOD, H0Y4I5, H0Y5A9, H0YA03, H0YA19, H0YI87, H0YIH3, H0YK70, H3BRY4, H3BT26
- H3BTH8, H7BYA5, HAPLN1, HAPLN2, HAPLN3, HAPLN4, HSPG2, IMPG1, IMPG2, J3KP74, K7EJ07, K7EKF8, K7EMV0, K7EPI2, K7EPR1, K7ER84, K7ERE6, K7ESB1, KERA, LUM, M0R154, NCAN, NYX, OGN, OMD, OPTC, PODN, PODNL1, PRELP, PRG2, PRG3, PRG4, Q05CQ6, Q4W5S3, Q5JSC4, Q5T2G3, Q5T3I6, Q5T3I7, Q5T3I8, Q5T3J1, Q5TBF2, Q5TBF5, Q6PID9, Q86W61, SPOCK1, SPOCK2, SPOCK3, SRGN, V9GXZ8, V9GY88
- VCAN

Category: Proteoglycans